BRI3BP (BRI3 binding protein)
Signalling relations curated in SPIKE. Organism: Homo sapiens.

- Interacts with: TRAF6 (Y2H) [PMID 14743216, 17145710]